3',5'-dichloro-2-hydroxy-2-methylbut-3-enanilide
Rattus norvegicus, Comparative Toxicogenomics Database, MeSH C101850

Interactions in context:
- 3',5'-dichloro-2-hydroxy-2-methylbut-3-enanilide binds to and affects the activity of AR protein (PMID 10188192)
- 3',5'-dichloro-2-hydroxy-2-methylbut-3-enanilide binds to and results in decreased activity of AR protein (PMID 16417039)
